# Tubulin polyglutamylase complex
Organism: Mus musculus
Source: CORUM 5.0

Subunits:
Lrrc49
Nicn1
Tpgs1
Tpgs2
Ttll1